Class: enzyme

Ligands:
- compound 34 [PMID: 20189382] (inhibitor, inhibition; pIC50 6.8; human; PMID 20189382)

Target: eukaryotic elongation factor 2 kinase
Family: eEF2K subfamily
Genes: human EEF2K; mouse Eef2k; rat Eef2k